Type: protein
Organism: Homo sapiens

Targets:
[this protein] down-regulates Cilium_assembly (phenotype) (indirect). PMID 18694559
[this protein] down-regulates the activity of CEP290 by binding. PMID 18694559

Regulator: CNTRL
Identifier: Q7Z7A1
Protein name: Centriolin